FlhF-FlhG regulate diverse flagellation patterns
Where and how many: evolutionary diversification of a molecular switch regulating flagellar patterns. Gert Bange, et al. J Bacteriol. 2026 Jan;208(1). PMC12826062, F1

FlhF-FlhG regulate diverse flagellation patterns. (A) Scheme of a bacterial flagellum of a Gram-negative bacterium. The abbreviations are: “IM”: inner membrane, “PG”: peptidoglycan, “OM”: outer membrane; “MS”: membrane-supramembrane; and fT3SS: flagellar type 3 secretion system. (B) Overview of the different flagellation patterns, examples of bacterial species, and the respective flagellation pattern regulator. A question mark indicates that the system is unknown. (C) Domain architectures of the SRP-GTPases FlhF, FtsY, and Ffh. (D) Domain architectures of FlhF and MinD. For (C and D), the figures are drawn to amino acid scale and individual domains are indicated. The “Ns” and “Cs” indicate the N- and C-termini, respectively. (E) The FlhF-FlhG system evolved from the SRP protein-targeting pathway and the MinD-based cell division machinery. Left side: the SRP system, composed of the GTPases Ffh (light blue) and FtsY (green), coordinates ribosome-nascent chain complexes (RNCs, gray) bearing signal peptides (SPs) with available SecYEG translocons (gray) in the inner membrane (IM). Right side: MinD (red) forms ATP-dependent homodimers that associate with the inner membrane via its membrane-targeting sequence (MTS). Together with MinC (gray) and MinE (green), it ensures the correct positioning of the FtsZ ring at midcell. Middle: FlhF (dark blue) and FlhG (red) occurred as gene duplications and present a new regulatory circuit enabling the spatial-numerical regulation of flagellation patterns via a new network of interaction partners
